Candidate Homo sapiens genes, from OCR of the figure and alias matching: SRC, AHR, STAT3, ARNT

Caption: Schematic illustration of possible interaction between inflammatory IDO activation and AhR-mediated effects. IDO1 plays a crucial role in the generation of LPS-induced endotoxin tolerance whereas combined effects of AhR, IDO1, and TGF-β are required. L-kynurenine alone failed to restore tolerance in the absence of IDO1 indicating nonenzymatic functions as intracellular signaling. It was found that IDO1 specific phosphorylation by AhR triggered kinase activity induces reprograming of gene expression leading to TGF-β in response to TLR signaling. Studies on human cancer cells showed that IDO induced KYN activates the AhR-ARNT associated transcription of IL-6 which promotes autocrine activation of IDO1 via STAT3 supporting the theory that IDO-mediated immunosuppression enables effectively immune escape of tumor cells.
Paper: Endotoxin-Induced Tryptophan Degradation along the Kynurenine Pathway: The Role of Indolamine 2,3-Dioxygenase and Aryl Hydrocarbon Receptor-Mediated Immunosuppressive Effects in Endotoxin Tolerance and Cancer and Its Implications for Immunoparalysis. Elisa Wirthgen, et al. J Amino Acids. 2015;2015:973548. PMC4736209, F3
Pathway figure: Possible interaction between inflammatory IDO activation and AhR-mediated effects
